# C1c-C1y:C6a+*-*+C1y:C1a+C5a-C1a+C2x; C5a-C2x:O5a+S2a+*-*+*+C2x:C1c-C1y
KEGG reaction class RC02915 (atom-type changes at the reaction centre, the different atoms and the matched atoms)

Substrate-product pairs:
  (S)-Methylmalonyl-CoA / 10-Deoxymethynolide
  (S)-Methylmalonyl-CoA / Narbonolide
  Methylmalonyl-CoA / 6,8a-Seco-6,8a-deoxy-5-oxoavermectin ''2b'' aglycone
  Methylmalonyl-CoA / 6,8a-Seco-6,8a-deoxy-5-oxoavermectin ''1b'' aglycone
  Methylmalonyl-CoA / 6,8a-Seco-6,8a-deoxy-5-oxoavermectin ''2a'' aglycone
  Methylmalonyl-CoA / 6,8a-Seco-6,8a-deoxy-5-oxoavermectin ''1a'' aglycone

Reactions:
  5 (S)-Methylmalonyl-CoA + Malonyl-CoA + 5 NADPH + 5 H+ <=> 10-Deoxymethynolide + 6 CoA + 6 CO2 + 5 NADP+ + 2 H2O (R06458)
  6 (S)-Methylmalonyl-CoA + Malonyl-CoA + 5 NADPH + 5 H+ <=> Narbonolide + 7 CoA + 7 CO2 + 5 NADP+ + 2 H2O (R06459)
  2-Methylbutanoyl-CoA + 5 Methylmalonyl-CoA + 7 Malonyl-CoA + 9 NADPH + 9 H+ <=> 6,8a-Seco-6,8a-deoxy-5-oxoavermectin ''2a'' aglycone + 12 CO2 + 13 CoA + 5 H2O + 9 NADP+ (R06480)
  2-Methylbutanoyl-CoA + 5 Methylmalonyl-CoA + 7 Malonyl-CoA + 9 NADPH + 9 H+ <=> 6,8a-Seco-6,8a-deoxy-5-oxoavermectin ''1a'' aglycone + 12 CO2 + 13 CoA + 6 H2O + 9 NADP+ (R06481)
  2-Methylpropanoyl-CoA + 5 Methylmalonyl-CoA + 7 Malonyl-CoA + 9 NADPH + 9 H+ <=> 6,8a-Seco-6,8a-deoxy-5-oxoavermectin ''2b'' aglycone + 12 CO2 + 13 CoA + 5 H2O + 9 NADP+ (R06482)
  2-Methylpropanoyl-CoA + 5 Methylmalonyl-CoA + 7 Malonyl-CoA + 9 NADPH + 9 H+ <=> 6,8a-Seco-6,8a-deoxy-5-oxoavermectin ''1b'' aglycone + 12 CO2 + 13 CoA + 6 H2O + 9 NADP+ (R06483)

Pathways:
  Biosynthesis of 12-, 14- and 16-membered macrolides (rn00522)
  Metabolic pathways (rn01100)
  Biosynthesis of secondary metabolites (rn01110)

Orthologs:
  avermectin polyketide synthase AveA1 (K14371)
  narbonolide/10-deoxymethynolide synthase [EC:2.3.1.240 2.3.1.239] (K16000)
  narbonolide/10-deoxymethynolide synthase [EC:2.3.1.240 2.3.1.239] (K16001)
  narbonolide/10-deoxymethynolide synthase [EC:2.3.1.240 2.3.1.239] (K16002)
  narbonolide synthase [EC:2.3.1.240] (K16003)
  avermectin polyketide synthase AveA2 (K24567)
  avermectin polyketide synthase AveA3 (K24568)
  avermectin polyketide synthase AveA4 (K24569)
